Organism: Rattus norvegicus

Ligands in cell-cell communication lists:
1. Wnt2: listed by ConnectomeDB2025; PMID 12138115
2. Wnt5a (Protein Wnt-5a): listed by ConnectomeDB2025; inferred from the human pair; PMID 27402827
3. Wnt7a: listed by ConnectomeDB2025; inferred from the human pair; PMID 15705594
4. Wnt9a: listed by ConnectomeDB2025; inferred from the human pair; PMID 31110287

Receptor: Fzd9
Protein name: Frizzled-9